Caption: Proposed model for autoregulation of mycorrhization (AOM) (A) compared with autoregulation of nodulation (B). (A) Arbuscular mycorrhizal fungi (AMF) and high phosphorus (P) induce expression of MtCLE53 and MtCLE33 compared with low P expression levels. MtCLE53 and MtCLE33 are only expressed in roots. The mature MtCLE53 and MtCLE33 peptides could be root–shoot ascending signals initiating the systemic AOM mechanisms. AOM is dependent on the leucine-rich repeat receptor-like kinase SUPER NUMERIC NODULES (SUNN) and CLAVATA2 (CLV2). MtCLE53 is further dependent on the hydroxyproline O-arabinosyl transferase (HPAT) enzyme ROOT-DETERMINED NODULATION 1 (RDN1), while the requirement for post-translational modification of MtCLE33 is unknown. Signaling events downstream of SUNN possibly reduce strigolactone biosynthesis. (B) Rhizobia induce MtCLE12 and MtCLE13 in infection sites and developing nodules. Both peptides require tri-arabinose modification, MtCLE12 by RDN1 and MtCLE13 by an unknown HPAT. The mature MtCLE12 and MtCLE13 peptides ascend to the shoot to activate SUNN. SUNN signaling represses the shoot-to-root mobile miRNA miR2111, which in turn releases expression of the Kelch-repeat F-box protein TOO MUCH LOVE (TML). TML inhibits further nodulation.
Paper: The CLE53–SUNN genetic pathway negatively regulates arbuscular mycorrhiza root colonization in Medicago truncatula. Magda Karlo, et al. J Exp Bot. 2020 Aug 6;71(16):4972-4984. PMC7410177, F6
Pathway figure: Proposed model for autoregulation of mycorrhization (AOM) (A) compared with autoregulation of nodulation (B)
